A KEGG ortholog group

Pathways
  Renin-angiotensin system (map04614)

Functional classification
  KEGG Orthology (KO) > Brite Hierarchies > Protein families: metabolism > Peptidases and inhibitors
  Enzymes > 3. Hydrolases > 3.4  Acting on peptide bonds (peptidases) > 3.4.21  Serine endopeptidases > 3.4.21.26  this ortholog
  Peptidases and inhibitors > Serine peptidases > Family S9: prolyl oligopeptidase family

This ortholog is prolyl oligopeptidase.
KEGG ortholog K01322
Symbol: PREP
EC: 3.4.21.26

Genes in model organisms
  Homo sapiens (human): PREP
  Mus musculus (house mouse): Prep
  Drosophila melanogaster (fruit fly): CG2528, CG5355
  Arabidopsis thaliana (thale cress): AT1G20380, AT1G76140
  Rattus norvegicus (rat): Prep
  Danio rerio (zebrafish): 101886774, prep
  Oryza sativa japonica (Japanese rice): 4326161, 4336657
  Mycobacterium tuberculosis H37Rv: Rv0457c

Cross-references
  COG: COG1505

References
  Kimura A and Takahashi T. cDNA cloning of rat prolyl oligopeptidase and its expression in the ovary during the estrous cycle.
